RAB20 (RAB20, member RAS oncogene family)
Signalling relations curated in SPIKE. Organism: Homo sapiens.

Member of: Rab GTPases (family)